# 6-Hydroxyhexan-6-olide <=> Adipate semialdehyde
KEGG reaction R05098

Equation:
6-Hydroxyhexan-6-olide <=> Adipate semialdehyde

Compounds:
- 6-Hydroxyhexan-6-olide (C03241, C6H10O3)
- Adipate semialdehyde (C06102, C6H10O3)

Substrate-product pairs:
- 6-Hydroxyhexan-6-olide / Adipate semialdehyde (RC01264)

Pathways:
- Caprolactam degradation (map00930)

Comment:
- spontaneous (following 1.14.13.66 or R03281 reaction)

Cross-references:
- RHEA: 25171
